CATIP (Homo sapiens): relations recorded in Comparative Toxicogenomics Database
This database curates links between chemicals and genes. Its gene-to-gene pairs are inferred by rule, often only because both genes are linked to the same chemical, so the cited papers may not show a direct effect.

CATIP has its expression controlled by CATIP-AS1 [PMID 33656867].
CATIP is affected by Resveratrol [PMID 23557933]; aflatoxin B1 [PMID 27153756]; benzo[a]pyrene [PMID 32234424]; bisphenol A [PMID 31715268]; cisplatin [PMID 27392435]; valproic acid [PMID 29154799].